Curated chemical-gene interactions, Comparative Toxicogenomics Database
Organism: Oryctolagus cuniculus

The compound results in increased activity of protein:
- RYR1 (PMID 16411661)

Interactions in context:
- [2,4,4'-trichlorobiphenyl co-treated with the compound co-treated with 2,3',4,4',5-pentachlorobiphenyl co-treated with 2,2',3',4,4',5-hexachlorobiphenyl co-treated with 2,4,5,2',4',5'-hexachlorobiphenyl co-treated with PCB 180] results in increased expression of CYP1A1 mRNA (PMID 15808785)
- [2,4,4'-trichlorobiphenyl co-treated with the compound co-treated with 2,3',4,4',5-pentachlorobiphenyl co-treated with 2,2',3',4,4',5-hexachlorobiphenyl co-treated with 2,4,5,2',4',5'-hexachlorobiphenyl co-treated with PCB 180] results in increased expression of CYP1B1 mRNA (PMID 15808785)
- [2,4,4'-trichlorobiphenyl co-treated with the compound co-treated with 2,3',4,4',5-pentachlorobiphenyl co-treated with 2,2',3',4,4',5-hexachlorobiphenyl co-treated with 2,4,5,2',4',5'-hexachlorobiphenyl co-treated with PCB 180] results in increased expression of HIF1A mRNA (PMID 15808785)
- [2,4,4'-trichlorobiphenyl co-treated with the compound co-treated with 2,3',4,4',5-pentachlorobiphenyl co-treated with 2,2',3',4,4',5-hexachlorobiphenyl co-treated with 2,4,5,2',4',5'-hexachlorobiphenyl co-treated with PCB 180] results in increased expression of KDR mRNA (PMID 15808785)
- [2,4,4'-trichlorobiphenyl co-treated with the compound co-treated with 2,3',4,4',5-pentachlorobiphenyl co-treated with 2,2',3',4,4',5-hexachlorobiphenyl co-treated with 2,4,5,2',4',5'-hexachlorobiphenyl co-treated with PCB 180] results in increased expression of PTGS2 mRNA (PMID 15808785)

Compound: 2,4,5,2',5'-pentachlorobiphenyl (MeSH C009828)
